MNXR173593: 1-O-feruloyl-beta-D-glucose:betanin feruloyltransferase

Reaction: beta-D-glucose + Lampranthin II = Betanin + 1-O-[(E)-feruloyl]-beta-D-glucose
Mass and charge balanced.
Compounds:
- beta-D-glucose (MNXM1364060; chebi:15903), C6H12O6, charge 0, SMILES OC[C@H]1O[C@@H](O)[C@H](O)[C@@H](O)[C@@H]1O
- Lampranthin II (MNXM1371043; seedM:cpd05459), C34H32N2O16, charge -2, SMILES COC1=CC(/C=C/C(=O)OC[C@H]2O[C@@H](OC3=CC4=C(C=C3O)/[N+](=C/CC3=CC(C(=O)[O-])=N[C@H](C(=O)[O-])C3)[C@H](C(=O)[O-])C4)[C@H](O)[C@@H](O)[C@@H]2O)=CC=C1O
- Betanin (MNXM1371652; seedM:cpd05447), C24H24N2O13, charge -2, SMILES O=C([O-])C1=N[C@H](C(=O)[O-])CC(C/C=[N+]2/C3=CC(O)=C(O[C@@H]4O[C@H](CO)[C@@H](O)[C@H](O)[C@H]4O)C=C3C[C@H]2C(=O)[O-])=C1
- 1-O-[(E)-feruloyl]-beta-D-glucose (MNXM13920; chebi:81321), C16H20O9, charge 0, SMILES COC1=CC(/C=C/C(=O)O[C@@H]2O[C@H](CO)[C@@H](O)[C@H](O)[C@H]2O)=CC=C1O
EC numbers: 2.3.1.-

The same reaction in each source database:
- ModelSEED rxn15806 (1-O-feruloyl-beta-D-glucose:betanin feruloyltransferase; R08823): Betanin + 1-Feruloyl-D-glucose = beta-D-Glucose + Lampranthin II
